Organism: Mus musculus

Ligands in cell-cell communication lists:
1. L-Phenylalanine: listed by MEBOCOST; metabolite receptor
2. L-Tryptophan: listed by MEBOCOST; metabolite receptor

Receptor: Gpr139
Protein name: Probable G protein-coupled receptor 139